BAX fam (BAX family)
Signalling relations curated in SPIKE. Organism: Homo sapiens.
Pro-apoptotic BAX family

- Family with members: BAX, BAK1, BOK
- Upstream: BCL2-fam inhibits (-) BAX fam [Cory S 2002, PMID 12209154]